Synthesis of PC

Organism: Homo sapiens
Source: Reactome R-HSA-1483191; GO: phosphatidylcholine biosynthetic process (GO:0006656)

Parent pathway: Glycerophospholipid biosynthesis

De novo (Kennedy pathway) synthesis of phosphatidylcholine (PC) involves phosphorylation of choline (Cho) to phosphocholine (PCho) followed by condensing with cytidine triphosphate (CTP) to form CDP-choline (CDP-Cho). Diacylglycerol (DAG) and CDP-ETA together then form PC. Alternatively, PC is formed when phosphatidylethanolamine (PE) is methylated by phosphatidylethanolamine N-methyltransferase (PEMT) (Henneberry et al. 2002; Wright & McMaster 2002).
PMID: 12216837, 12221122

Steps, following the curated links (steps without a link are placed after those that make their inputs):

Step 1. Acetylcholine clearance from synaptic cleft
Acetylcholinesterase (ACHE) oligomers (comprising monomers, dimers and tetramers), anchored to the extracellular side of the plasma membrane, hydrolyze acetylcholine (AcCho) to form choline (Cho) and acetate (Weinstock & Groner 2008, Velan et al. 1991, Kryger et al. 2000).
Acetylcholine from the synaptic cleft is degraded into inactive molecules, Cho and acetate by ACHE, which is located in the synaptic cleft (Weinstock & Groner 2008).
Inputs: H2O + AcCho
Outputs: Cho + acetate
Takes place in: extracellular region
Catalysed by: Cholinesterase [plasma membrane], acetylcholinesterase activity (EC 3.1.1.7)
Inhibited by: ACHE:ACHEIs [plasma membrane]
Where:
  AcCho = acetylcholine
  Cho = choline
  Cholinesterase = any of ACHE, BCHE
  ACHE:ACHEIs = complex of ACHE, ACHEIs
  ACHEIs = any of donepezil, echothiophate, edrophonium, galanthamine, neostigmine, physostigmine, pralidoxime, pyridostigmine, rivastigmine, tacrine
  donepezil = donepezil [Guide to Pharmacology:6599]
  echothiophate = echothiophate [Guide to Pharmacology:9074]
  edrophonium = edrophonium [Guide to Pharmacology:9073]
  galanthamine = galantamine [Guide to Pharmacology:6693]
  neostigmine = neostigmine [Guide to Pharmacology:8993]
  physostigmine = physostigmine [Guide to Pharmacology:6598]
  pralidoxime = pralidoxime [Guide to Pharmacology:7597]
  pyridostigmine = pyridostigmine [Guide to Pharmacology:8994]
  rivastigmine = rivastigmine [Guide to Pharmacology:6602]
  tacrine = tacrine [Guide to Pharmacology:6687]
PMID: 18457821, 1748670, 11053835
Leads to: step 2

Step 2. CTL1-5 can mediate the uptake of choline
Choline (Cho) transports from the extracellular space through the plasma membrane via the choline transporter-like proteins (SLC44A1-5 also known as CTL1-5) to the cytosol (Okuda & Haga 2000, Traiffort et al. 2005, O'Regan et al. 2000).
CTL1 is broadly expressed on leukocytes and endothelial cells (Wille et al. 2001). CTL2 is highly expressed in human inner ear and is the target of antibody-induced hearing loss (Nair et al. 2004).
Inputs: Cho [extracellular region]
Outputs: Cho [cytosol]
Catalysed by: CTL1-5 [plasma membrane], choline transmembrane transporter activity
Where:
  CTL1-5 = any of SLC44A1, SLC44A2, SLC44A3, SLC44A4, SLC44A5
PMID: 15715662, 14973250, 11068039, 10677542, 11698453
Leads to: step 7, step 3
Leads on, in another pathway, to: choline(out) + n H(+)(in) = choline(in) + n H(+)(out) (in Choline catabolism)

Step 3. Cho is phosphorylated to PCho by CHK dimer
In the cytosol, choline kinase alpha subunit (CHKA) homodimer, choline kinase beta subunit (CHKB) dimer, or CHKA:CHKB heterodimer phosphorylates choline (Cho) to produce phosphocholine (PCho) (Malito et al. 2006, Gallego-Ortega et al. 2009).
Inputs: Cho + ATP
Outputs: PCho + ADP
Takes place in: cytosol
Catalysed by: CHK dimer, choline kinase activity (EC 2.7.1.32)
Where:
  PCho = phosphocholines
  CHK dimer = any of CHKA:CHKA, CHKB:CHKB, CHKA:CHKB
  CHKA:CHKA = complex of 2 CHKA
  CHKB:CHKB = complex of 2 CHKB
  CHKA:CHKB = complex of CHKB, CHKA
PMID: 17007874, 19915674
Follows, from another pathway: PC is hydrolyzed to PA and choline by PLD1/2 (in Synthesis of PA); GPCho is hydrolyzed to Cho and G3P by GPCPD1 (in Hydrolysis of LPC)
Leads to: step 4, step 5

Step 4. PCho is dephosphorylated to Cho by PHOSPHO1
In the cytosol, the phosphoethanolamine/phosphocholine phosphatase (PHOSPHO1) dephosphorylates phosphocholine (PCho) to choline (Cho) (Roberts et al. 2004).
Inputs: PCho + H2O
Outputs: Cho + Pi
Takes place in: cytosol
Catalysed by: PHOSPHO1:Mg2+, phosphocholine phosphatase activity (EC 3.1.3.75)
Where:
  PHOSPHO1:Mg2+ = complex of PHOSPHO1, Mg2+
PMID: 15175005
Leads to: step 7, step 3

Step 5. PCho and CTP are condensed to CDP-Cho by PCYT1 dimer
At the endoplasmic reticulum (ER) membrane, active membrane-bound choline-phosphate cytidylyltransferase A (PCYT1A) or B (PCYT1B) homodimer condenses phosphocholine (PCho) and cytidine triphosphate (CTP) to produce CDP-choline (CDP-Cho) (Lykidis et al. 1998).
Inputs: PCho + CTP
Outputs: CDP-Cho + PPi
Takes place in: cytosol
Catalysed by: PCYT1 dimer [endoplasmic reticulum membrane], choline-phosphate cytidylyltransferase activity (EC 2.7.7.15)
Where:
  CDP-Cho = CDP-choline
  PCYT1 dimer = any of PCYT1A dimer, PCYT1B dimer
  PCYT1A dimer = complex of 2 PCYT1A
  PCYT1B dimer = complex of 2 PCYT1B
PMID: 9593753
Leads to: step 9, step 6

Step 6. CDP-Cho and DAG are converted to PC by CHPT1 at the Golgi membrane
At the Golgi membrane, cholinephosphotransferase 1 (CHPT1) converts CDP-choline (CDP-Cho) and diacylglycerol (DAG) to phosphatidylcholine (PC) and cytidine monophosphate (CMP) (Wright et al. 2002, Henneberry et al. 1999, Henneberry et al. 2002, Henneberry et al. 2000).
Inputs: CDP-Cho [cytosol] + DAG [Golgi membrane]
Outputs: CMP [cytosol] + PC [Golgi membrane]
Catalysed by: CHPT1:Mg2+/Mn2+ [Golgi membrane], diacylglycerol cholinephosphotransferase activity (EC 2.7.8.2)
Where:
  DAG = 1,2-diacyl-sn-glycerol
  CMP = cytidine 5'-monophosphate(2-)
  PC = 1,2-diacyl-sn-glycero-3-phosphocholine
  CHPT1:Mg2+/Mn2+ = complex of CHPT1, Mg2+/Mn2+
  Mg2+/Mn2+ = any of Mg2+, Mn2+
PMID: 10893425, 10191259, 12216837, 12221122
Leads on, in another pathway, to: PI is exchanged with PC by PITPNB (in PI and PC transport between ER and Golgi membranes)

Step 7. Synthesis of o-acetylcholine
In the cytosol, choline O-acetyltransferase (CHAT) acetylates choline (Cho) to produce acetylcholine (AcCho) (Toussaint 1992).
AcCho is synthesised in the cytoplasm of cholinergic neurons from acetyl-CoA and Cho by CHAT enzyme.
Inputs: Ac-CoA + Cho
Outputs: CoA-SH + AcCho
Takes place in: cytosol
Catalysed by: CHAT, choline O-acetyltransferase activity (EC 2.3.1.6)
Where:
  Ac-CoA = acetyl-CoA(4-)
  CoA-SH = coenzyme A(4-)
PMID: 1339386
Follows, from another pathway: Sodium- and chloride-dependent choline transport by CHT (in Acetylcholine Neurotransmitter Release Cycle); PC is hydrolyzed to PA and choline by PLD1/2 (in Synthesis of PA); GPCho is hydrolyzed to Cho and G3P by GPCPD1 (in Hydrolysis of LPC)
Leads on, in another pathway, to: Loading of acetylcholine in synaptic vesicles (in Acetylcholine Neurotransmitter Release Cycle)

Step 8. PA is dephosphorylated to DAG by LPIN
At the endoplasmic reticulum (ER) membrane, phosphatidate phosphatase 1-3 (LPIN) dephosphorylates phosphatidic acid (PA) to form diacylglycerol (DAG) (Grimsey et al. 2008, Donkor et al. 2007).
Inputs: PA [endoplasmic reticulum membrane] + H2O [cytosol]
Outputs: DAG [endoplasmic reticulum membrane] + Pi [cytosol]
Catalysed by: LPIN [endoplasmic reticulum membrane], phosphatidate phosphatase activity (EC 3.1.3.4)
Where:
  PA = phosphatidate(2-)
  LPIN = any of LPIN1:Mg2+, LPIN2:Mg2+, LPIN3:Mg2+
  LPIN1:Mg2+ = complex of Mg2+, LPIN1
  LPIN2:Mg2+ = complex of Mg2+, LPIN2
  LPIN3:Mg2+ = complex of LPIN3, Mg2+
PMID: 17158099, 18694939
Follows, from another pathway: 1-acyl LPA is acylated to PA by AGPAT (LPAAT) (in Synthesis of PA); PC is hydrolyzed to PA and choline by PLD1/2 (in Synthesis of PA)
Leads to: step 9
Leads on, in another pathway, to: CDP-ETA and DAG are converted to PE by CEPT1/EPT1 (in Synthesis of PE)

Step 9. CDP-Cho and DAG are converted to PC by CEPT1 at the ER membrane
At the endoplasmic reticulum (ER) membrane, choline/ethanolaminephosphotransferase (CEPT1) converts CDP-choline (CDP-Cho) and diacylglycerol (DAG) to phosphatidylcholine (PC) and cytidine monophosphate (CMP) (Wright et al. 2002, Henneberry et al. 1999, Henneberry et al. 2002, Henneberry et al. 2000).
Inputs: DAG [endoplasmic reticulum membrane] + CDP-Cho [cytosol]
Outputs: PC [endoplasmic reticulum membrane] + CMP [cytosol]
Catalysed by: CEPT1:Mg2+/Mn2+ [endoplasmic reticulum membrane], diacylglycerol cholinephosphotransferase activity (EC 2.7.8.2)
Where:
  CEPT1:Mg2+/Mn2+ = complex of CEPT1, Mg2+/Mn2+
PMID: 10893425, 10191259, 12216837, 12221122
Follows, from another pathway: TAG is hydrolyzed to DAG by PNPLA2/3 (in Acyl chain remodeling of DAG and TAG); 2-MAG is transacylated to DAG by PNPLA2/3 (in Acyl chain remodeling of DAG and TAG)
Leads on, in another pathway, to: PC is hydrolyzed to 1-acyl LPC by PLA2[6] (in Acyl chain remodelling of PC); PC is hydrolysed to 2-acyl LPC by PLA2[7] (in Acyl chain remodelling of PC); PC is hydrolyzed to 2-acyl LPC by PLA2G4C (in Acyl chain remodelling of PC); PC is hydrolyzed to PA and choline by PLD1/2 (in Synthesis of PA); HRASLS transfer acyl group from PC to PE to form NAPE (in Acyl chain remodelling of PE); PC is hydrolyzed to 1-acyl LPC by PLA2[5] (in Acyl chain remodelling of PC); PC is transphosphatidylated to PG by PLD1-4/6 (in Synthesis of PG); PC is converted to PS by PTDSS1 (in Synthesis of PS)

Step 10. PE is methylated to PC by PEMT
At the endoplasmic reticulum (ER) membrane, phosphatidylethanolamine N-methyltransferase (PEMT) methylates phosphatidylethanolamine (PE) and produces phosphatidylcholine (PC) (Vance & Ridgway 1998, Shields et al. 2001, Guan et al. 1999).
Inputs: PE [endoplasmic reticulum membrane] + 3 SAM [cytosol]
Outputs: PC [endoplasmic reticulum membrane] + 3 SAH [cytosol]
Catalysed by: PEMT [endoplasmic reticulum membrane], phosphatidylethanolamine N-methyltransferase activity (EC 2.1.1.17)
Where:
  PE = phosphatidylethanolamine zwitterion
  SAM = S-adenosyl-L-methionine zwitterion
  SAH = S-adenosyl-L-homocysteine zwitterion
PMID: 10100195, 3057511, 11420179
Follows, from another pathway: CDP-ETA and DAG are converted to PE by CEPT1/EPT1 (in Synthesis of PE); PE transports from the mitochondrial membrane to the ER (in Synthesis of PE); 1-acyl LPE is acylated to PE by LPEAT (in Acyl chain remodelling of PE); 2-acyl LPE is acylated to PE by LPEAT (in Acyl chain remodelling of PE)

Step 11. STARD7 transports PC from ER membrane to mitochondrial outer membrane
STARD7 (StAR-related lipid transfer protein 7, mitochondrial), associated with the mitochondrial outer membrane, mediates the transport of PC (phosphatidyl choline) from the endoplasmic reticulum membrane to the mitochondrial outer membrane (Horibata et al. 2017).
Inputs: PC [endoplasmic reticulum membrane]
Outputs: PC [mitochondrial outer membrane]
Catalysed by: STARD7 [mitochondrial outer membrane], phosphatidylcholine transfer activity
PMID: 28821867

Step 12. PCTP binds PC
Phosphatidylcholine transfer protein (PCTP aka STARD2) is a member of the steroidogenic acute regulatory protein (StAR)-related lipid transfer (START) domain superfamily, a functionally diverse group of proteins that share a unique structural motif for binding lipids (the START domain). PCTP is widely expressed with highest expression levels in oxidative tissues, including liver, heart, muscle, kidney and brown fat but very little expression in white adipose tissue. PCTP exclusively binds phosphatidylcholine (PC) in the cytosol of cells and may mediate PC exchange at cellular membranes (Roderick et al. 2002). Recent mouse studies reveals a key regulatory role for PCTP in lipid and glucose metabolism. PCTP appears to limit access of fatty acids to mitochondria by binding to (Ersoy et al. 2013) and stimulating the activity of acyl-coenzyme A thioesterase 13 (ACOT13, aka Acyl-CoA thioesterase 13, THEM2), an enzyme that catalyses the hydrolysis of acyl-CoAs to their free fatty acids (Kawano et al. 2014). Ultimately, insulin signaling is downregulated (Kang et al. 2010).
Inputs: PC + PCTP
Outputs: PCTP:PC
Takes place in: cytosol
Catalysed by: PCTP, phosphatidylcholine binding
Where:
  PCTP:PC = complex of PC, PCTP
PMID: 20338778, 24732803, 23901139, 12055623

Step 13. STARD10 transports PC from ER membrane to lamellar body membrane
The steroidogenic acute regulatory (StAR) protein-related lipid transfer (START) domain proteins constitute a family of evolutionarily conserved and widely expressed proteins that have been implicated in lipid transport, metabolism, and signaling. Human PCTP-like protein (STARD10) (Olayioye et al. 2005) is thought to be a dual specificity lipid transfer protein capable of shuttling phosphatidylcholine (PC) (and phosphatidylethanolamine (PE), not shown here) between intracellular membranes, especially to lamellar body membranes. Saturated PC is a major component of pulmonary surfactant, a mixture of proteins and phospholipids that plays an important role in facilitating gas exchange by maintaining alveolar stability. After synthesis in the endoplasmic reticulum, saturated PC is transported to lamellar bodies (LBs) for storage prior to secretion. Lysophosphatidylcholine acyltransferase 1 (LPCAT1) mediated reacylation is a final step in saturated PC synthesis prior to transport and LPCAT1 is proposed to form a complex with STARD10 at the ER membrane to facilitate the synthesis then transport of saturated PC to LBs (Lin et al. 2015).
Inputs: STARD10:LPCAT1:PC [endoplasmic reticulum membrane]
Outputs: LPCAT1 [endoplasmic reticulum membrane] + STARD10:PC [lamellar body membrane]
Catalysed by: STARD10:LPCAT1:PC [endoplasmic reticulum membrane], lipid carrier activity (active unit: STARD10)
Where:
  STARD10:LPCAT1:PC = complex of STARD10, PC, LPCAT1
  STARD10:PC = complex of STARD10, PC
PMID: 17561512, 15911624, 26048993

Step 14. STARD10 binds LPCAT1 and PC
The steroidogenic acute regulatory (StAR) protein-related lipid transfer (START) domain proteins constitute a family of evolutionarily conserved and widely expressed proteins that have been implicated in lipid transport, metabolism, and signaling. Human PCTP-like protein (STARD10) (Olayioye et al. 2005) is thought to be a dual specificity lipid transfer protein capable of shuttling phosphatidylcholine (PC) (and phosphatidylethanolamine (PE), not shown here) between intracellular membranes, especially to lamellar body membranes. Saturated PC is a major component of pulmonary surfactant, a mixture of proteins and phospholipids that plays an important role in facilitating gas exchange by maintaining alveolar stability. After synthesis in the endoplasmic reticulum, saturated PC is transported to lamellar bodies (LBs) for storage prior to secretion. Lysophosphatidylcholine acyltransferase 1 (LPCAT1) mediated reacylation is a final step in saturated PC synthesis prior to transport and LPCAT1 is proposed to form a complex with STARD10 at the ER membrane to facilitate the synthesis then transport of saturated PC to LBs (Lin et al. 2015).
Inputs: STARD10 [cytosol] + PC [endoplasmic reticulum membrane] + LPCAT1 [endoplasmic reticulum membrane]
Outputs: STARD10:LPCAT1:PC [endoplasmic reticulum membrane]
Catalysed by: STARD10 [cytosol], phosphatidylcholine binding
PMID: 17561512, 15911624, 26048993
Follows, from another pathway: 1-acyl LPC is acylated to PC by LPCAT (in Acyl chain remodelling of PC); 2-acyl LPC is acylated to PC by LPCAT (in Acyl chain remodelling of PC)

Step 15. MFSD2A transports LPC from extracellular region to plasma membrane
Sodium-dependent lysophosphatidylcholine symporter 1 (MFSD2A, aka NLS1) plays an essential role in blood-brain barrier (BBB) formation and function and transports LPC into the brain via a flipping motion (Nguyen et al. 2014, Guemez-Gamboa et al. 2015, Quek et al. 2016). LPCs are synthesised by the liver, circulate bound to albumin and serve as the chemical carrier for DHA uptake via MFSD2A. LPC can contain docosahexanoic acid (DHA), the most abundant omega-3 fatty acid in brain. Despite large DHA content in phospholipids, the brain does not synthesise it. MFSD2A is highly enriched in cerebral vasculature, where it is exclusively found in BBB endothelium.
Inputs: Na+ [extracellular region] + LPC (22:6) [extracellular region]
Outputs: Na+ [cytosol] + LPC (22:6) [cytosol]
Catalysed by: MFSD2A [plasma membrane], phospholipid transfer activity
Where:
  LPC (22:6) = lysophosphatidylcholine 22:6
PMID: 26005868, 24828044, 26945070

Step 16. Casein kinase II phosphorylates STARD10
PCTP-like protein (STARD10) is a member of the steroidogenic acute regulatory (StAR) protein-related lipid transfer (START) domain proteins that are implicated in lipid transport, metabolism, and signaling. STARD10 is thought to function as a dual specificity lipid transfer protein capable of shuttling phosphatidylcholine and phosphatidylethanolamine between membranes. Its lipid transfer activity is negatively regulated by casein kinase, a serine/threonine-protein kinase which phosphorylates STARD10 on a serine residue at position 284 (Olayioye et al. 2007).
Inputs: STARD10 + ATP
Outputs: p-S284-STARD10 + ADP
Takes place in: cytosol
Catalysed by: Casein kinase II, protein serine/threonine kinase activity (EC 2.7.11.-)
Where:
  p-S284-STARD10: with O-phospho-L-serine at 284
  Casein kinase II = complex of 2 CSNK2B, 2 CSNK2(A1:A1/A1:A2/A2:A2)
  CSNK2(A1:A1/A1:A2/A2:A2) = any of CSNK2A1 dimer, CSNK2A2 dimer, CSNK2A1:CSNK2A2
  CSNK2A1 dimer = complex of 2 CSNK2A1
  CSNK2A2 dimer = complex of 2 CSNK2A2
  CSNK2A1:CSNK2A2 = complex of CSNK2A2, CSNK2A1
PMID: 17561512

Step 17. ABHD3 hydrolyses LPC(14:0) to 1AGPC
Phospholipase ABHD3 selectively cleaves medium-chain and oxidatively-truncated phospholipids, having much higher phospholipase activity toward C14-containing phosphatidylcholines such as lysophosphatidylcholine (LPC(14:0)) and producing 1-acylglycerophosphocholine (1AGPC) (Long et al. 2011). ABHD3 is ubiquitously expressed with highest expression in brain and small intestine (Lord et al. 2013).
Inputs: LPC(14:0) [plasma membrane] + H2O [cytosol]
Outputs: 1AGPC [plasma membrane] + RCOO- [cytosol]
Catalysed by: ABHD3 [plasma membrane], glycerophospholipid phospholipase A1 activity (EC 3.1.1.32)
Where:
  LPC(14:0) = lysophosphatidylcholine 14:0
  1AGPC = 1-acylglycerophosphocholine(1+)
  RCOO- = fatty acid anion
PMID: 23328280, 21926997

Members (28): ABHD3, ACHE, BCHE, CEPT1, CHAT, CHKA, CHKB, CHPT1, CSNK2A1, CSNK2A2, CSNK2B, LPCAT1, LPIN1, LPIN2, LPIN3, MFSD2A, PCTP, PCYT1A, PCYT1B, PEMT, PHOSPHO1, SLC44A1, SLC44A2, SLC44A3, SLC44A4, SLC44A5, STARD10, STARD7